Cardiac chamber development enabled by sema3fb and plxna3 Drer
GO-CAM causal activity model. Organism: Danio rerio.

Activities:
1. activity of sema3fb [mutant phenotype: PMID 35986301]
   is causally upstream of or within cardiac chamber development [mutant phenotype: PMID 35986301]
2. activity of sema3fb [mutant phenotype: PMID 35986301]
   is causally upstream of or within heart valve development [mutant phenotype: PMID 35986301]
3. activity of plxna3 [mutant phenotype: PMID 35986301]
   is causally upstream of or within cardiac chamber development [mutant phenotype: PMID 35986301]
Other statements:
- cardiac chamber development
- molecular_function
- sema3fb

Gene products: plxna3, sema3fb